MNXR149345: 3'-phosphoadenylyl-sulfate:[heparan sulfate]-glucosamine 3-sulfotransferase

Reaction: adenosine 3',5'-bisphosphate (MNXM1103458) + [Heparan sulfate]-glucosamine 3-sulfate (MNXM741512) = 3'-phosphoadenylyl sulfate (MNXM1104555) + Heparan sulfate alpha-D-glucosaminide (MNXM738222)
Not balanced or not checked.
Compounds:
- adenosine 3',5'-bisphosphate (MNXM1103458; chebi:58343), C10H11N5O10P2, charge -4, SMILES NC1=NC=NC2=C1N=CN2[C@@H]1O[C@H](COP(=O)([O-])[O-])[C@@H](OP(=O)([O-])[O-])[C@H]1O
- [Heparan sulfate]-glucosamine 3-sulfate (MNXM741512; seedM:cpd13382)
- 3'-phosphoadenylyl sulfate (MNXM1104555; chebi:58339), C10H11N5O13P2S, charge -4, SMILES NC1=NC=NC2=C1N=CN2[C@@H]1O[C@H](COP(=O)([O-])OS(=O)(=O)[O-])[C@@H](OP(=O)([O-])[O-])[C@H]1O
- Heparan sulfate alpha-D-glucosaminide (MNXM738222; seedM:cpd12533)
EC numbers: 2.8.2.23 ([heparan sulfate]-glucosamine 3-sulfotransferase 1); 2.8.2.29 ([heparan sulfate]-glucosamine 3-sulfotransferase 2); 2.8.2.30 ([heparan sulfate]-glucosamine 3-sulfotransferase 3)

The same reaction in each source database:
- ModelSEED rxn06975 (3'-phosphoadenylyl-sulfate:[heparan sulfate]-glucosamine 3-sulfotransferase; 3'-phosphoadenylyl-sulfate:[heparan sulfate]-glucosamine; 3-sulfotransferase; R05798): 3-phosphoadenylylsulfate + Heparan sulfate alpha-D-glucosaminide = Adenosine 3-5-bisphosphate + H+ + [Heparan sulfate]-glucosamine 3-sulfate
